SPNS1 (spinster homolog 1 (Drosophila))
Signalling relations curated in SPIKE. Organism: Homo sapiens.

- Downstream: SPNS1 inhibits (-) BCL2 by physical interaction [Yanagisawa 2003, PMID 12815463]
- Downstream: SPNS1 inhibits (-) BCL2L1 by physical interaction [Yanagisawa 2003, PMID 12815463]
- Interacts with: BCL2L1 [PMID 12815463]; CYCS [PMID 12815463]; SDS [PMID 12815463]